Reaction: NADPH + Tibolone <-> NADP+ + 3alpha-Hydroxytibolone (SABIO-RK)

Homo sapiens: With NAD(+) or NADP(+) as acceptor (EC 1.1.1), AKR1C4 (P17516). Source: Human cytosolic hydroxysteroid dehydrogenases of the aldo-keto reductase superfamily catalyze reduction of conjugated steroids: Implications for phase I and phase II steroid hormone metabolism (PMID 19218247).
  - Tibolone + NADPH => NADP+ + 3alpha-Hydroxytibolone; rate law Michaelis-Menten; recombinant; pH 7; concentration(NADPH) 1.2e-05 to 2.5e-05 M, kcat/Km(Tibolone) 3e+04 M^-1 s^-1, concentration(unknown compound) 0.0017 mg/ml, concentration(Tibolone) 1e-07 to 5e-05 M, kcat 0.0305 ± 0.001 s^-1, Km(Tibolone) 1.02e-06 ± 7e-08 M